Organism: Streptococcus dysgalactiae subsp. equisimilis GGS_124
Source: RegPrecise 3
Regulator type: RNA regulatory element
Size: 1 genes in 1 operons
Method: comparative genomics reconstruction; positions are relative to the first gene's start codon

Regulated operons:
- rplS. Element: GGCTAATCCGCTAAG... at -51 (score 26.4). Genes: rplS (SDEG_0696): LSU ribosomal protein L19p.

Regulon: L19_leader regulon
Biological process: Ribosome biogenesis
Regulator family: RF00556
Regulog: L19_leader - Streptococcaceae
